PDSS1-PDSS2 (All trans-polyprenyl-diphosphate synthase PDSS1, Q5T2R2, Q86YH6), Homo sapiens
============================================================

Lipid metabolism enzyme curated in SwissLipids (SLC:000000047). Curated reactions: 1.

- 1 (2E,6E)-farnesyl diphosphate + 7 isopentenyl diphosphate => 7 diphosphate + 1 all-trans-decaprenyl diphosphate [RHEA:27803]